superpathway of sucrose and starch metabolism I (non-photosynthetic tissue) (part 2 of 2)

Organisms with evidence: Arabidopsis thaliana
Source: PlantCyc 17.0

Steps (part 2 of 2):
11. n α-amylose => n amylopectin (EC 2.4.1.18; RXN-14372)
   no enzyme is linked to this step in the database
12. n amylopectin + α-amylose => n starch (RXN-14373)
   no enzyme is linked to this step in the database
   follows step 10, 9
[sucrose degradation III (sucrose invertase)]
13. sucrose + H2O => β-D-fructofuranose + D-glucopyranose (EC 3.2.1.26, 3.2.1.48; 3.2.1.48-RXN)
   enzyme: neutral/alkaline invertase [Arabidopsis thaliana], encoded by CINV2 (AT4G09510); evidence: PMID 17220200. Note: CINV2 appears to function as a neutral invertase based on the phenotype of a cinv1/cinv2 double mutant ([PMID 19470642] cf ). It is predicted to be a cytosolic enzyme. CINV1, CINV2, and possibly other cytosolic invertases may play an important role in supplying carbon from sucrose to non-photosynthetic tissues [PMID 19470642].
   enzyme: invertase [Arabidopsis thaliana], encoded by cwINV4 (AT2G36190); located in cell wall (sensu Viridiplantae); evidence: PMID 19861655. Note: cwINV4 appears to function as a cell wall invertase based on the phenotype of cwinv4 mutants. In addition, visualization of a cwINV4:GFP fusion protein provided some evidence of a cell wall localization for the protein. cwINV4 transcripts are expressed at high levels in lateral and median nectaries and this enzyme plays an important role in nectar production.
   enzyme: neutral/alkaline invertase [Arabidopsis thaliana], encoded by CINV1 (AT1G35580); located in cytosol, membrane, nucleus; evidence: PMID 17220200, 21441406, 19470642. Note: CINV1 functions as an alkaline/neutral invertase in in vitro assays and plants with a mutation in the CINV1 gene have reduced invertase activity [PMID 17220200, 21441406]. The question of whether this enzyme should be categorized as neutral or alkaline has not yet been conclusively determined because different pH optima were reported in two different papers. One falls in the neutral range (pH 7.0-8.0) while the other falls into the alkaline range (pH ~9.5). However, the Km values for sucrose reported in the two papers are quite similar: (~9.9 mM) and (8.4 mM). The enzyme appears to be primarily cytosolic, but can also be detected in the nucleus and at membranes when expressed as an RFP fusion protein. CINV1, CINV2, and possibly other cytosolic invertases may play an important role in supplying carbon from sucrose to non-photosynthetic tissues. atinvg mutants have reduced root growth, reduced invertase activity, and increased expression of antioxidant genes under basal conditions. The levels of CINV1 / A/N-InvG transcripts rise in response to a hydrogen peroxide treatment. These findings suggest that A/N-InvG may play a role in maintaining reactive oxygen species homeostasis in Arabidopsis cells. CINV1 / A/N-INVG has been shown to interact with PIP5K9, a phosphatidylinositol monophosphate kinase.
   enzyme: sucrose invertase [Oryza sativa], gene not recorded; evidence: PMID 7951078. Note: 4 isoforms of invertase have been reported in rice grain. One is cell wall localized. The molecular weights of the isoforms are 42, 60, 64, and 260 KDa. The optimum pH of the isoforms range from 3.5 to 7.0. Their Km for sucrose range from 0.9 to 70.1 mM.
   enzyme: invertase [Arabidopsis thaliana], encoded by AT3G13790
   enzyme: neutral invertase [Arabidopsis thaliana], encoded by A/N-InvA (AT1G56560); located in mitochondrion; evidence: PMID 21441406. Note: A/N-InvA is a neutral invertase that breaks sucrose down into D-fructose and α-D-glucopyranose, based on in vitro assays using recombinant A/N-InvA and on enzyme assays performed using atinva mutants. A/N-InvA is member of the larger family of alkaline/neutral invertases (GH100). GFP-tagged A/N-InvA localizes to the mitochondria. It is unclear what role the enzyme plays in that compartment, but it might be involved in interactions with mitochrondrial-associated hexokinases. atinva mutants have reduced root growth, reduced invertase activity, and increased expression of antioxidant genes under basal conditions. The levels of A/N-InvA transcripts rise in response to a hydrogen peroxide treatment. These findings suggest that A/N-InvA may play a role in maintaining reactive oxygen species homeostasis in Arabidopsis cells.
   enzyme: alkaline/neutral invertase [Arabidopsis thaliana], encoded by A/N-InvE (AT5G22510); located in chloroplast; evidence: PMID 20304912, 18034262. Note: A/N-INV-E is an alkaline/neutral invertase based on in vitro assays using recombinant protein and experiments performed with inve (SALK_138953) mutants. Recombinant A/N-InvE cannot hydrolyze other disaccharides (maltose, lactose, trehalose, cellobiose, and galactinol) in vitro. Fluorescently-tagged A/N-InvE localizes to the chloroplast. Therefore, a truncated version of the protein lacking the putative signal peptide was used for the in vitro assays. A/N-InvE is implicated in the development of the photosynthetic apparatus and nitrogen assimilation in seedlings. inve mutants also have reduced starch contents suggesting that this enzyme might be involved in carbohydrate storage and/or remobilization processes and may play a role in inter-organeller carbon flows.
14. D-glucopyranose + ATP => D-glucopyranose 6-phosphate + ADP + H+ (EC 2.7.1.1, 2.7.1.2; GLUCOKIN-RXN)
   enzyme: glucokinase [Arabidopsis thaliana], encoded by AT1G50460, AT3G20040, AT4G37840
   enzyme: glucokinase//fructokinase [Arabidopsis thaliana], encoded by AT1G47840
   enzyme: hexokinase [Arabidopsis thaliana], encoded by HXK1 (AT4G29130); evidence: PMID 10402427, 9014361, 16376570. Note: The Arabidopsis thaliana gene HXK1 was selected for its ability to complement the phenotype of the hxk1 hxk2 yeast double mutant, which completely lacks hexokinase (HXK) activity. The gene allowed the recombinant yeast strains to grown on media supplemented with fructose. In spite of their ability to confer fructose utilization to the recombinant yeast, the enzyme encoded by this gene is unlikely to be a fructokinase as it is able to phosphorylate glucose (data not shown ). However, a later study showed that the enzyme was indeed able to catalyze the phosphorylation of both glucose and fructose, although the enzyme shows a definite preference for the former.
   enzyme: hexokinase [Nicotiana tabacum], encoded by Hxk2; evidence: PMID 15670855. Note: A cDNA was isolated from a cDNA library of Nicotiana tabacum leaves. The protein was shown to be targeted to the stroma of tobacco chloroplasts in in vitro assays. The protein is processed from a precursor size of 55 kDa to a mature size of 52 kDa. The gene, placed under control of the constitutive 35S CaMV promoter, was transformed into tobacco plants where it was shown to lead to up to sixfold increase in hexokinase activity. The enzyme activity was tested for its substrate specificity. The enzyme was shown to be able to catalyze the phosphorylation of glucose, fructose and mannose.
   enzyme: hexokinase [Arabidopsis thaliana], encoded by HXK2 (AT2G19860); evidence: PMID 9014361, 10402427. Note: The Arabidopsis thaliana gene HXK2 was selected for its ability to complement the phenotype of the hxk1 hxk2 yeast double mutant, which completely lacks hexokinase (HXK) activity. The gene allowed the recombinant yeast strains to grown on media supplemented with fructose. In spite of their ability to confer fructose utilization to the recombinant yeast, the enzyme encoded by this gene is unlikely to be a fructokinase as it is able to phosphorylate glucose (data not shown in ). A later study showed that its paralog hexokinase//glucokinase//fructokinase was indeed able to catalyze the phosphorylation of both glucose and fructose, although the enzyme shows a definite preference for the former. This, however, has not been demonstrated for the enzyme encoded by HXK2.
15. β-D-fructofuranose + ATP => H+ + β-D-fructofuranose 6-phosphate + ADP (EC 2.7.1.4; FRUCTOKINASE-RXN)
   enzyme: fructokinase [Arabidopsis thaliana], encoded by AT1G50460, AT1G47840, AT3G20040, AT4G37840
   enzyme: hexokinase [Arabidopsis thaliana], encoded by HXK1 (AT4G29130); evidence: PMID 10402427, 9014361, 16376570. Note: The Arabidopsis thaliana gene HXK1 was selected for its ability to complement the phenotype of the hxk1 hxk2 yeast double mutant, which completely lacks hexokinase (HXK) activity. The gene allowed the recombinant yeast strains to grown on media supplemented with fructose. In spite of their ability to confer fructose utilization to the recombinant yeast, the enzyme encoded by this gene is unlikely to be a fructokinase as it is able to phosphorylate glucose (data not shown ). However, a later study showed that the enzyme was indeed able to catalyze the phosphorylation of both glucose and fructose, although the enzyme shows a definite preference for the former.
   enzyme: fructokinase [Nicotiana tabacum], encoded by Hxk2; evidence: PMID 15670855. Note: A cDNA was isolated from a cDNA library of Nicotiana tabacum leaves. The protein was shown to be targeted to the stroma of tobacco chloroplasts in in vitro assays. The protein is processed from a precursor size of 55 kDa to a mature size of 52 kDa. The gene, placed under control of the constitutive 35S CaMV promoter, was transformed into tobacco plants where it was shown to lead to up to sixfold increase in hexokinase activity. The enzyme activity was tested for its substrate specificity. The enzyme was shown to be able to catalyze the phosphorylation of glucose, fructose and mannose.
   enzyme: fructokinase [Hordeum vulgare], gene not recorded (protein fructokinase-II). Note: The metabolism of fructose from sucrose involves in its first step the irreversible phosphorylation of fructose by fructokinases. The purification of fructokinases from barley leaf extract led to the isolation of three isoenzymes designated fructokinase Ia and Ib and fructokinase II (FK-Ia, FK-Ib and FK-II), which were shown to allow the conversion of fructose into fructose-6-phosphate. Although these enzymes were isolated from highly purified preparations, they were not entirely homogeneous. Unlike FK-Ia and FK-Ib, the regulation of FK-II activity is not dependent upon fructose levels. At 20 mM concentration, fructose only slightly inhibits FK-II activity. This potentially indicates that the activity of FK-II might predominate when in vivo fructose concentrations are elevated. It was also shown that although FK-II could use UTP instead of ATP, it would do so with a Km 10-fold higher than that for ATP but a Vmax 5-fold lower. The enzyme activity was shown to require a monovalent cation (K+). Sucrose, glucose, fructose-1,6-biphosphate and glucose-1,6-biphosphate were shown to have no effect on the activity of FK-Ia when ATP and fructose were used as substrates.
   enzyme: fructokinase [Hordeum vulgare], gene not recorded (protein fructokinase-Ib); inhibited by D-fructose. Note: The metabolism of fructose from sucrose involves in its first step the irreversible phosphorylation of fructose by fructokinases. The purification of fructokinases from barley leaf extract led to the isolation of three isoenzymes designated fructokinase Ia and Ib and fructokinase II (FK-Ia, FK-Ib and FK-II), which were shown to allow the conversion of fructose into fructose-6-phosphate. Although these enzymes were isolated from highly purified preparations, they were not entirely homogeneous. The regulation of FK-Ib activity is highly dependent upon fructose levels. At 20 mM concentration, fructose inhibits FK-Ib activity. It was also shown that FK-Ib could use UTP instead of ATP with a Km about 10-fold that for ATP and a Vmax about 50% than that for ATP. The enzyme activity was shown to require a monovalent cation (K+). Sucrose, glucose, fructose-1,6-biphosphate and glucose-1,6-biphosphate were shown to have no effect on the activity of FK-Ib when ATP and fructose were used as substrates.
   enzyme: fructokinase [Hordeum vulgare], gene not recorded (protein fructokinase-Ia); inhibited by D-fructose. Note: The metabolism of fructose from sucrose involves in its first step the irreversible phosphorylation of fructose by fructokinases. The purification of fructokinases from barley leaf extract led to the isolation of three isoenzymes designated fructokinase Ia and Ib and fructokinase II (FK-Ia, FK-Ib and FK-II), which were shown to allow the conversion of fructose into fructose-6-phosphate. Although these enzymes were isolated from highly purified preparations, they were not entirely homogeneous. The regulation of FK-Ia activity is highly dependent upon fructose levels. At 20 mM concentration, fructose inhibits FK-Ia activity. It was also shown that although FK-Ia could use UTP instead of ATP, it would do so with a Km 5-fold higher than that for ATP but a Vmax 5-fold lower. The enzyme activity was shown to require a monovalent cation (K+). Sucrose, glucose, fructose-1,6-biphosphate and glucose-1,6-biphosphate were shown to have no effect on the activity of FK-Ia when ATP and fructose were used as substrates.
   enzyme: fructokinase [Solanum lycopersicum], gene not recorded (protein fructokinase I); inhibited by D-fructose, β-D-fructofuranose 6-phosphate (noncompetitive). Note: The metabolism of fructose from sucrose involves in its first step the irreversible phosphorylation of fructose by fructokinases. The purification of fructokinases from young tomatoes led to the isolation of two isoenzymes designated fructokinase I and II (FKI and FKII), which were shown to allow the conversion of fructose into fructose-6-phosphate. The regulation of FKI activity is highly dependent upon fructose levels. At low levels (0.05-0.2 mM) fructose acts as a non-competitive inhibitor with respect to ATP. This inhibition changed to uncompetitive when higher concentrations (0.5-10 mM) of fructose were used. These data indicated that substrate addition is ordered, with ATP being added first. Similarly, ADP acted as a non-competitive inhibitor with respect to ATP in 0.5 mM fructose and as an uncompetitive inhibitor in 3 mM fructose. Fructose-6-phosphate only acted as a weak non-competitive inhibitor with respect to fructose. This enzyme was shown to have two isoelectric points of 6.42 and 6.55.
   enzyme: fructokinase [Solanum lycopersicum], gene not recorded (protein fructokinase (recombinant)); inhibited by β-D-fructofuranose 6-phosphate (noncompetitive), D-fructose
   enzyme: fructokinase [Solanum lycopersicum], gene not recorded (protein fructokinase II); inhibited by ADP, β-D-fructofuranose 6-phosphate (noncompetitive), D-fructose. Note: The metabolism of fructose from sucrose involves in its first step the irreversible phosphorylation of fructose by fructokinases. The purification of fructokinases from young tomatoes led to the isolation of two isoenzymes designated fructokinase I and II (FKI and FKII), which were shown to allow the conversion of fructose into fructose-6-phosphate. The regulation of FKII activity is highly dependent upon fructose levels. At low levels (0.05-0.2 mM) fructose acts as a non-competitive inhibitor with respect to ATP. This inhibition changed to uncompetitive when higher concentrations (0.5-10 mM) of fructose were used. These data indicated that substrate addition is ordered, with ATP being added first. Similarly, ADP acted as a non-competitive inhibitor with respect to ATP in 0.5 mM fructose and as an uncompetitive inhibitor in 3 mM fructose. Fructose-6-phosphate only acted as a weak non-competitive inhibitor with respect to fructose. This enzyme was shown to have two isoelectric points of 6.07 and 6.55.
   follows step 13

Genes (37): AT3G03250, AT5G52560, AT2G35020, USP, UGGPase, GPIS, PGI1, PGM, STA6, GIO2-1211, ApL4, G-1302, ApL2, ApL3, SSIII, SSIV, G-1322, AT5G24300, SSII, AT5G03650, AT2G39930, AT1G03310, AT1G32900, Cre02.g116650, CINV2, cwINV4, CINV1, AT3G13790, A/N-InvA, A/N-InvE, AT1G50460, AT1G47840, HXK1, Hxk2, AT3G20040, HXK2, AT4G37840
